Automatic matches of the figure's words to Homo sapiens gene names (unchecked): BOK, LEP, GER, MTOR, HEY, BRCA2, PTEN, MAK, INCA1
Automatic matches of the figure's words to Mus musculus gene names (unchecked): Bok, Lep, dm, am, Mtor, Brca2, tu, Pten, Mak, Inca1, Ty

Caption: Implication of the strong experimentally validated shared target genes downstream of the BC exosomal lncRNA/circRNA-miRNA-target axis in BC KEGG pathway. Eight out of the twenty shared target genes were found to be implicated in BC KEGG pathway. Red stars indicate the shared target genes. Red font color indicates signature genetic alterations.
Paper: Spotlight on Exosomal Non-Coding RNAs in Breast Cancer: An In Silico Analysis to Identify Potential lncRNA/circRNA-miRNA-Target Axis. Ohanes Ashekyan, et al. Int J Mol Sci. 2022 Aug;23(15):8351. PMC9369058, F6
Pathway figure: Spotlight on Exosomal Non-Coding RNAs in Breast Cancer: An In Silico Analysis to Identify Potential lncRNA/circRNA-miRNA-Target Axis
